ISYNA1 (Homo sapiens): relations recorded in Comparative Toxicogenomics Database
Pathway Commons computed the links between genes from records about chemicals. Many just mean that two genes share a chemical or a treatment in the cited papers.

ISYNA1 has its expression controlled by ESR2 [PMID 20884965]; FGF2 [PMID 37664457]; INS [PMID 28628672]; TGFB1 [PMID 30165855].
ISYNA1 has its state changed by OGA.
ISYNA1 is affected by 17beta-estradiol [PMID 21185374, 22574217, 30165855, 32145629]; 2,2',4,4'-Tetrabromodiphenyl ether [PMID 31675489]; 2,4,6-tribromophenol [PMID 31675489]; 2,4-dibromophenyl 2,4,6-tribromophenyl ether [PMID 31675489]; 3-isobutyl-1-methyl-7H-xanthine [PMID 28628672]; 5-aza-2'-deoxycytidine [PMID 23300844]; Enterolactone [PMID 19167446]; Lactic Acid [PMID 30851411]; Selenium [PMID 19244175]; Vitamin E [PMID 19244175]; acrylamide [PMID 32763439]; aflatoxin B1 [PMID 20106945, 21632981, 21641981, 27153756]; all-trans-retinoic acid [PMID 16249480]; aristolochic acid A [PMID 33212167]; atrazine [PMID 22378314]; benzo[a]pyrene [PMID 20064835, 20106945, 21632981, 22316170, 27901495]; bis(2-chloroethyl) sulfide [PMID 25102026]; bisphenol A [PMID 25181051, 30903817, 37567409]; bisphenol F [PMID 28628672]; cadmium dichloride [PMID 23741332, 25993096, 26472689]; caffeine [PMID 35688186]; carcinogenic agent [PMID 22269147]; cisplatin [PMID 23300844]; cobalt dichloride [PMID 19320972]; copper(II) sulfate [PMID 19549813].
ISYNA1 is affected by coumestrol [PMID 19167446]; cyclosporin A [PMID 21632981, 25562108]; decabromodiphenyl ether [PMID 31675489]; dexamethasone [PMID 28628672]; doxorubicin [PMID 29803840]; entinostat [PMID 27188386]; enzyme inhibitor [PMID 23301498]; genistein [PMID 20884965]; indometacin [PMID 28628672]; ivermectin [PMID 32959892]; nickel atom [PMID 24768652, 25583101]; nickel sulfate [PMID 22714537]; ozone [PMID 35430440]; paracetamol [PMID 22230336]; phenylmercury acetate [PMID 26272509]; quercetin [PMID 21632981]; sodium arsenite [PMID 33939924]; temozolomide [PMID 31758290]; thimerosal [PMID 27188386]; valproic acid [PMID 19101580, 29154799].
ISYNA1 is in a complex with CAPRIN1.